MNXR96985: Cob(II)yrinate a,c-diamide synthase (glutamine-hydrolysing)

Reaction: diphosphate + 2 ADP + 2 L-glutamate + Cob(II)yrinate a,c diamide = 2 L-glutamine + 2 ATP + Cobyrinate + H2O
Not balanced or not checked.
Compounds:
- diphosphate (MNXM11; chebi:33019), HO7P2, charge -3, SMILES [H]OP(=O)([O-])OP(=O)([O-])[O-]
- ADP (MNXM40333; chebi:456216), C10H12N5O10P2, charge -3, SMILES NC1=NC=NC2=C1N=CN2[C@@H]1O[C@H](COP(=O)([O-])OP(=O)([O-])[O-])[C@@H](O)[C@H]1O
- L-glutamate (MNXM741173; chebi:29985), C5H8NO4, charge -1, SMILES [NH3+][C@@H](CCC(=O)[O-])C(=O)[O-]
- Cob(II)yrinate a,c diamide (MNXM741313; biggM:co2dam)
- L-glutamine (MNXM37; chebi:58359), C5H10N2O3, charge 0, SMILES NC(=O)CC[C@H]([NH3+])C(=O)[O-]
- ATP (MNXM3; chebi:30616), C10H12N5O13P3, charge -4, SMILES NC1=NC=NC2=C1N=CN2[C@@H]1O[C@H](COP(=O)([O-])OP(=O)([O-])OP(=O)([O-])[O-])[C@@H](O)[C@H]1O
- Cobyrinate (MNXM741357; biggM:cobya)
- H2O (WATER; mnx:WATER), H2O, charge 0, SMILES [H]O[H]

The same reaction in each source database:
- BiGG CYRDAS (Cob(II)yrinate a,c-diamide synthase (glutamine-hydrolysing)): 2 ADP C10H12N5O10P2 + 2 L-Glutamate + H+ + Diphosphate + Cob(II)yrinate a,c diamide = 2 ATP C10H12N5O13P3 + 2 L-Glutamine + H2O H2O + Cobyrinate
